MNXR193254: aldehyde ferredoxin oxidoreductase

Reaction: butanal + 2 an oxidized ferredoxin [iron-sulfur] cluster + H2O = 2 a reduced ferredoxin [iron-sulfur] cluster + 3 H(+) + butanoate
Mass and charge balanced.
Compounds:
- butanal (MNXM1017; chebi:15743), C4H8O, charge 0, SMILES CCCC=O
- an oxidized ferredoxin [iron-sulfur] cluster (MNXM178; metacycM:Oxidized-ferredoxins), Fe2S2*8, charge 2, SMILES [*][*][Fe+3]1([*][*])[S-2][Fe+3]([*][*])([*][*])[S-2]1
- H2O (WATER; mnx:WATER), H2O, charge 0, SMILES [H]O[H]
- a reduced ferredoxin [iron-sulfur] cluster (MNXM169; metacycM:Reduced-ferredoxins), Fe2S2*8, charge 1, SMILES [*][*][Fe+2]1([*][*])[S-2][Fe+3]([*][*])([*][*])[S-2]1
- H(+) (MNXM1; mnx:PROTON), H, charge 1, SMILES [H+]
- butanoate (MNXM458; chebi:17968), C4H7O2, charge -1, SMILES CCCC(=O)[O-]
EC numbers: 1.2.7.5 (aldehyde ferredoxin oxidoreductase)

The same reaction in each source database:
- MetaCyc RXN-21605: 1-butanal + H2O + 2 an oxidized ferredoxin [iron-sulfur] cluster => butanoate + 3 H+ + 2 a reduced ferredoxin [iron-sulfur] cluster
